Pathway: L-methionine biosynthesis via salvage pathway
Organism: Arthroderma otae (strain ATCC MYA-4605 / CBS 113480) (Microsporum canis)

Class: Amino-acid biosynthesis

Sub-pathway: L-methionine from S-methyl-5-thio-alpha-D-ribose 1-phosphate
Step 1 of 6: Methylthioribose-1-phosphate isomerase, gene MRI1, UniProt C5FY68, EC 5.3.1.23
  5-(methylsulfanyl)-alpha-D-ribose 1-phosphate = 5-(methylsulfanyl)-D-ribulose 1-phosphate [RHEA:19989]
  Location: Cytoplasm. Nucleus
  Function: Catalyzes the interconversion of methylthioribose-1-phosphate (MTR-1-P) into methylthioribulose-1-phosphate (MTRu-1-P).
  Evidence for the pathway: by sequence model
Step 2 of 6: Methylthioribulose-1-phosphate dehydratase, gene MDE1, UniProt C5FEJ4, EC 4.2.1.109
  5-(methylsulfanyl)-D-ribulose 1-phosphate = 5-methylsulfanyl-2,3-dioxopentyl phosphate + H2O [RHEA:15549]
  Cofactors: Zn(2+)
  Location: Cytoplasm
  Function: Catalyzes the dehydration of methylthioribulose-1-phosphate (MTRu-1-P) into 2,3-diketo-5-methylthiopentyl-1-phosphate (DK-MTP-1-P).
  Evidence for the pathway: by sequence model
